RHEA:73595: dUMP(in) + CTP(out) = dUMP(out) + CTP(in)

Participants:
- dUMP [dUMP(2−)] (inside): CHEBI:246422; formula C9H11N2O8P, charge -2; SMILES O=c1ccn([C@H]2C[C@H](O)[C@@H](COP(=O)([O-])[O-])O2)c(=O)[nH]1
- CTP [CTP(4−)] (outside): CHEBI:37563; formula C9H12N3O14P3, charge -4; SMILES Nc1ccn([C@@H]2O[C@H](COP(=O)([O-])OP(=O)([O-])OP(=O)([O-])[O-])[C@@H](O)[C@H]2O)c(=O)n1
- dUMP [dUMP(2−)] (outside): CHEBI:246422; formula C9H11N2O8P, charge -2; SMILES O=c1ccn([C@H]2C[C@H](O)[C@@H](COP(=O)([O-])[O-])O2)c(=O)[nH]1
- CTP [CTP(4−)] (inside): CHEBI:37563; formula C9H12N3O14P3, charge -4; SMILES Nc1ccn([C@@H]2O[C@H](COP(=O)([O-])OP(=O)([O-])OP(=O)([O-])[O-])[C@@H](O)[C@H]2O)c(=O)n1
Reaction SMILES (left to right): O=C1C=CN([C@H]2C[C@H](O)[C@@H](COP(=O)([O-])[O-])O2)C(=O)N1.NC1=NC(=O)N([C@@H]2O[C@H](COP(=O)([O-])OP(=O)([O-])OP(=O)([O-])[O-])[C@@H](O)[C@H]2O)C=C1>>O=C1C=CN([C@H]2C[C@H](O)[C@@H](COP(=O)([O-])[O-])O2)C(=O)N1.NC1=NC(=O)N([C@@H]2O[C@H](COP(=O)([O-])OP(=O)([O-])OP(=O)([O-])[O-])[C@@H](O)[C@H]2O)C=C1
Status: approved, transport across a membrane, chemically balanced.

Enzymes curated in Swiss-Prot (2 proteins, 2 organisms):
- Homo sapiens (Human): SLC25A36, Solute carrier family 25 member 36 (Q96CQ1; experimental; PMID:25320081)
- Mus musculus (Mouse): Slc25a36, Solute carrier family 25 member 36 (Q922G0; by similarity)

Literature: PMID:25320081
